MNXR119226: reaction in the MetaNetX namespace

Reaction: tyvelose = alpha-tyvelopyranose
Mass and charge balanced.
Compounds:
- tyvelose (MNXM1364221; chebi:30943), C6H12O4, charge 0, SMILES C[C@@H](O)[C@@H](O)C[C@H](O)C=O
- alpha-tyvelopyranose (MNXM1364222; chebi:59988), C6H12O4, charge 0, SMILES C[C@H]1O[C@H](O)[C@@H](O)C[C@@H]1O

The same reaction in each source database:
- MetaCyc RXN-15223: aldehydo-tyvelose => alpha-tyvelopyranose
- ModelSEED rxn44811: aldehydo-tyvelose = tyvelose
